Organism: Homo sapiens
Source: iPTMnet

Substrates (phosphorylation sites) (1):
- NCOA3 (nuclear receptor coactivator 3): S601 (PRO); PMID 19339517

Enzyme: PR:P48730
